methanesulfonate degradation

Organisms with evidence: Methylosulfonomonas methylovora
Source: MetaCyc

Reaction steps:
1. methanesulfonate + oxygen + NADH => formaldehyde + sulfite + NAD+ + H2O (EC 1.14.13.111; RXN-9770)
   enzyme: methanesulfonate monooxygenase [Methylosulfonomonas methylovora], encoded by msmB (Q9X405) + msmA (Q9X404) + msmC (P70752) + msmD (Q9X406); cofactors: FAD

Genes (4): msmB, msmA, msmC, msmD

Identifier: PWY-6044
Pathway class: Sulfur Compound Metabolism
Expected taxonomic range: Bacteria
